D-Aspartic Acid
Rattus norvegicus, Comparative Toxicogenomics Database, MeSH D026603

D-Aspartic Acid results in increased expression of mRNA:
- Cyp19a1, Esr1, Srd5a1, Srd5a2 (PMID 26044185)
- Cyp11a1, Star (PMID 24713504)
- Grin1, Grin2a (PMID 24439162)

D-Aspartic Acid results in increased expression of protein:
- Lhb, Star (PMID 24713504)
- Ar (PMID 24439162)
- Prep (PMID 31398714)

D-Aspartic Acid results in increased phosphorylation of protein:
- Mapk1, Mapk3 (PMID 24439162)
- Akt1 (PMID 31398714)

D-Aspartic Acid results in decreased expression of protein:
- Cyp19a1, Esr1 (PMID 24439162)

D-Aspartic Acid affects the expression of mRNA:
- Ar (PMID 26044185)

D-Aspartic Acid results in increased cleavage of protein:
- Mapt (PMID 30822420)

Interactions in context:
- D-Aspartic Acid results in increased activity of and results in increased cleavage of CASP3 protein (PMID 30822420)
- Dizocilpine Maleate inhibits the reaction [D-Aspartic Acid results in increased activity of and results in increased cleavage of CASP3 protein] (PMID 30822420)
- DDO protein results in increased degradation of D-Aspartic Acid (PMID 32376478)
- D-Aspartic Acid results in decreased expression of and affects the phosphorylation of MAPT protein (PMID 30822420)
- Dizocilpine Maleate inhibits the reaction [D-Aspartic Acid results in decreased expression of and affects the phosphorylation of MAPT protein] (PMID 30822420)
- Dizocilpine Maleate inhibits the reaction [D-Aspartic Acid results in decreased phosphorylation of MAPT protein] (PMID 30822420)
- Dizocilpine Maleate inhibits the reaction [D-Aspartic Acid results in increased cleavage of MAPT protein] (PMID 30822420)
- SRR protein results in increased abundance of D-Aspartic Acid (PMID 27387750)

Effects on cell and tissue processes:
- Dronabinol promotes the reaction [[Potassium Chloride results in increased amino acid export across plasma membrane] which results in increased secretion of D-Aspartic Acid], in Hippocampus, Synaptosomes (PMID 27422357)
- [Potassium Chloride results in increased amino acid export across plasma membrane] which results in increased secretion of D-Aspartic Acid, in Hippocampus, Synaptosomes (PMID 27422357)
- D-Aspartic Acid affects AMPA selective glutamate receptor signaling pathway, in Testis (PMID 31398714)
- D-Aspartic Acid affects androstenedione secretion, in Serum (PMID 24713504)
- [D-Aspartic Acid affects androstenedione secretion] which results in increased abundance of Androstenedione, in Serum (PMID 24713504)
- 3-((2-methyl-1,3-thiazol-4-yl)ethynyl)pyridine inhibits the reaction [D-Aspartic Acid results in decreased cellular metabolic process], in Embryo, Mammalian, Cerebral Cortex, Cells, Cultured (PMID 30822420)
- D-Aspartic Acid results in decreased cellular metabolic process, in Embryo, Mammalian, Cerebral Cortex, Cells, Cultured (PMID 30822420)
- Dizocilpine Maleate inhibits the reaction [D-Aspartic Acid results in decreased cellular metabolic process], in Embryo, Mammalian, Cerebral Cortex, Cells, Cultured (PMID 30822420)
- ifenprodil inhibits the reaction [D-Aspartic Acid results in decreased cellular metabolic process], in Embryo, Mammalian, Cerebral Cortex, Cells, Cultured (PMID 30822420)
- D-Aspartic Acid affects estrogen metabolic process, in Epididymis (PMID 26044185)
- [D-Aspartic Acid affects estrogen metabolic process] which results in increased abundance of Estradiol, in Epididymis (PMID 26044185)
- D-Aspartic Acid affects steroid biosynthetic process, in Testis (PMID 24713504)
- D-Aspartic Acid affects steroid biosynthetic process, in Leydig Cells (PMID 24713504)
- [D-Aspartic Acid affects steroid biosynthetic process] which results in increased abundance of Androstenedione, in Testis (PMID 24713504)
- [D-Aspartic Acid affects steroid biosynthetic process] which results in increased abundance of Androstenedione, in Leydig Cells (PMID 24713504)
- D-Aspartic Acid affects testosterone biosynthetic process, in Epididymis (PMID 26044185)
- D-Aspartic Acid affects testosterone biosynthetic process, in Serum (PMID 24439162, 26044185)
- D-Aspartic Acid affects testosterone biosynthetic process, in Testis (PMID 24439162, 24713504)
- D-Aspartic Acid affects testosterone biosynthetic process, in Leydig Cells (PMID 24713504)
- [D-Aspartic Acid affects testosterone biosynthetic process] which affects the abundance of Dihydrotestosterone, in Epididymis (PMID 26044185)
- [D-Aspartic Acid affects testosterone biosynthetic process] which affects the abundance of Testosterone, in Epididymis (PMID 26044185)
- [D-Aspartic Acid affects testosterone biosynthetic process] which results in increased abundance of Testosterone, in Serum (PMID 24439162, 26044185)
- [D-Aspartic Acid affects testosterone biosynthetic process] which results in increased abundance of Testosterone, in Testis (PMID 24439162, 24713504)
- [D-Aspartic Acid affects testosterone biosynthetic process] which results in increased abundance of Testosterone, in Leydig Cells (PMID 24713504)
- D-Aspartic Acid affects testosterone secretion, in Serum (PMID 24713504)
- [D-Aspartic Acid affects testosterone secretion] which results in increased abundance of Testosterone, in Serum (PMID 24713504)
